Tetrahydrofolate interconversion in Mycobacterium leprae (strain TN)

Class: One-carbon metabolism

Member: Bifunctional protein FolD, gene folD (ML0674), UniProt O32879, EC 1.5.1.5, 3.5.4.9
  (6R)-5,10-methylene-5,6,7,8-tetrahydrofolate + NADP(+) = (6R)-5,10-methenyltetrahydrofolate + NADPH [RHEA:22812]
  (6R)-5,10-methenyltetrahydrofolate + H2O = (6R)-10-formyltetrahydrofolate + H(+) [RHEA:23700]
  Function: Catalyzes the oxidation of 5,10-methylenetetrahydrofolate to 5,10-methenyltetrahydrofolate and then the hydrolysis of 5,10-methenyltetrahydrofolate to 10-formyltetrahydrofolate.
  Evidence for the pathway: by sequence model
Member: Serine hydroxymethyltransferase, gene glyA (ML1953), UniProt Q9X794, EC 2.1.2.1
  (6R)-5,10-methylene-5,6,7,8-tetrahydrofolate + glycine + H2O = (6S)-5,6,7,8-tetrahydrofolate + L-serine [RHEA:15481]
  Cofactors: pyridoxal 5'-phosphate
  Location: Cytoplasm
  Function: Catalyzes the reversible interconversion of serine and glycine with tetrahydrofolate (THF) serving as the one-carbon carrier. This reaction serves as the major source of one-carbon groups required for the biosynthesis of purines, thymidylate, methionine, and other important biomolecules. Also exhibits THF-independent aldolase activity toward beta-hydroxyamino acids, producing glycine and aldehydes, via a retro-aldol mechanism.
  Evidence for the pathway: by sequence model
